Peptidoglycan biosynthesis in Pseudomonas savastanoi pv. phaseolicola (strain 1448A / Race 6) (Pseudomonas syringae pv. phaseolicola (strain 1448A / Race 6))

Class: Cell wall biogenesis

Member: Phospho-N-acetylmuramoyl-pentapeptide-transferase, gene mraY (PSPPH_4111), UniProt Q48EF5, EC 2.7.8.13
  UDP-N-acetyl-alpha-D-muramoyl-L-alanyl-gamma-D-glutamyl-meso-2,6-diaminopimeloyl-D-alanyl-D-alanine + di-trans,octa-cis-undecaprenyl phosphate = di-trans,octa-cis-undecaprenyl diphospho-N-acetyl-alpha-D-muramoyl-L-alanyl-D-glutamyl-meso-2,6-diaminopimeloyl-D-alanyl-D-alanine + UMP [RHEA:28386]
  Cofactors: Mg(2+)
  Location: Cell inner membrane; Multi-pass membrane protein
  Evidence for the pathway: by sequence model
Member: Biosynthetic peptidoglycan transglycosylase, gene mtgA (PSPPH_4777), UniProt Q48CL6, EC 2.4.99.28
  [GlcNAc-(1->4)-Mur2Ac(oyl-L-Ala-gamma-D-Glu-L-Lys-D-Ala-D-Ala)](n)-di-trans,octa-cis-undecaprenyl diphosphate + beta-D-GlcNAc-(1->4)-Mur2Ac(oyl-L-Ala-gamma-D-Glu-L-Lys-D-Ala-D-Ala)-di-trans,octa-cis-undecaprenyl diphosphate = [GlcNAc-(1->4)-Mur2Ac(oyl-L-Ala-gamma-D-Glu-L-Lys-D-Ala-D-Ala)](n+1)-di-trans,octa-cis-undecaprenyl diphosphate + di-trans,octa-cis-undecaprenyl diphosphate + H(+) [RHEA:23708]
  Location: Cell inner membrane; Single-pass membrane protein
  Evidence for the pathway: by sequence model
Member: UDP-N-acetylglucosamine 1-carboxyvinyltransferase, gene murA (PSPPH_4139), UniProt Q48EC7, EC 2.5.1.7
  phosphoenolpyruvate + UDP-N-acetyl-alpha-D-glucosamine = UDP-N-acetyl-3-O-(1-carboxyvinyl)-alpha-D-glucosamine + phosphate [RHEA:18681]
  Location: Cytoplasm
  Evidence for the pathway: by sequence model
Member: UDP-N-acetylenolpyruvoylglucosamine reductase, gene murB (PSPPH_1631), UniProt Q48L51, EC 1.3.1.98
  UDP-N-acetyl-alpha-D-muramate + NADP(+) = UDP-N-acetyl-3-O-(1-carboxyvinyl)-alpha-D-glucosamine + NADPH + H(+) [RHEA:12248]
  Cofactors: FAD
  Location: Cytoplasm
  Function: Cell wall formation.
  Evidence for the pathway: by sequence model
Member: UDP-N-acetylmuramate--L-alanine ligase, gene murC (PSPPH_4107), UniProt Q48EF9, EC 6.3.2.8
  UDP-N-acetyl-alpha-D-muramate + L-alanine + ATP = UDP-N-acetyl-alpha-D-muramoyl-L-alanine + ADP + phosphate + H(+) [RHEA:23372]
  Location: Cytoplasm
  Function: Cell wall formation.
  Evidence for the pathway: by sequence model
Member: UDP-N-acetylmuramoylalanine--D-glutamate ligase, gene murD (PSPPH_4110), UniProt Q48EF6, EC 6.3.2.9
  UDP-N-acetyl-alpha-D-muramoyl-L-alanine + D-glutamate + ATP = UDP-N-acetyl-alpha-D-muramoyl-L-alanyl-D-glutamate + ADP + phosphate + H(+) [RHEA:16429]
  Location: Cytoplasm
  Evidence for the pathway: by sequence model
Member: UDP-N-acetylglucosamine--N-acetylmuramyl-(pentapeptide) pyrophosphoryl-undecaprenol N-acetylglucosamine transferase, gene murG (PSPPH_4108), UniProt Q48EF8, EC 2.4.1.227
  di-trans,octa-cis-undecaprenyl diphospho-N-acetyl-alpha-D-muramoyl-L-alanyl-D-glutamyl-meso-2,6-diaminopimeloyl-D-alanyl-D-alanine + UDP-N-acetyl-alpha-D-glucosamine = di-trans,octa-cis-undecaprenyl diphospho-[N-acetyl-alpha-D-glucosaminyl-(1->4)]-N-acetyl-alpha-D-muramoyl-L-alanyl-D-glutamyl-meso-2,6-diaminopimeloyl-D-alanyl-D-alanine + UDP + H(+) [RHEA:31227]
  Location: Cell inner membrane; Peripheral membrane protein; Cytoplasmic side
  Evidence for the pathway: by sequence model
